MNXR148400: ATP:5'-dephosphopolynucleotide 5'-phosphotransferase

Reaction: ATP (MNXM3) + 5'-Dephospho-DNA (MNXM741506) = ADP (MNXM40333) + 5'-Phospho-DNA (MNXM92991)
Not balanced or not checked.
Compounds:
- ATP (MNXM3; chebi:30616), C10H12N5O13P3, charge -4, SMILES NC1=NC=NC2=C1N=CN2[C@@H]1O[C@H](COP(=O)([O-])OP(=O)([O-])OP(=O)([O-])[O-])[C@@H](O)[C@H]1O
- 5'-Dephospho-DNA (MNXM741506; seedM:cpd12086)
- ADP (MNXM40333; chebi:456216), C10H12N5O10P2, charge -3, SMILES NC1=NC=NC2=C1N=CN2[C@@H]1O[C@H](COP(=O)([O-])OP(=O)([O-])[O-])[C@@H](O)[C@H]1O
- 5'-Phospho-DNA (MNXM92991; keggC:C02128), C15H26O16P3*3, charge 0, SMILES [*][C@H]1C[C@H](OP(=O)(O)OC[C@H]2O[C@@H]([*])C[C@@H]2OP(=O)(O)OC[C@H]2O[C@@H]([*])C[C@@H]2O)[C@@H](COP(=O)(O)O)O1
EC numbers: 2.7.1.78 (polynucleotide 5'-hydroxyl-kinase)

The same reaction in each source database:
- ModelSEED rxn06503 (ATP:5'-dephosphopolynucleotide 5'-phosphotransferase; R03840): ATP + 5'-Dephospho-DNA = ADP + 5'-Phospho-DNA
